# Oligonucleotide 5'-diphosphate
KEGG compound C16669

Properties:
Formula: C5H11O10P2R(C5H8O6PR)n-1

Reactions:
7-Methylguanosine 5'-triphospho-5'-oligonucleotide + H2O <=> 7-Methylguanosine 5'-phosphate + Oligonucleotide 5'-diphosphate (R04368, EC 3.6.1.59)

Cross-references:
PubChem: 51090992
ChEBI: 80652
